Type: synthetic organic

Targets:
1. mGlu1 receptor [GRM1] (allosteric modulator, negative; pIC50 7.9; human; PMID 22266036)
2. mGlu1 receptor [Grm1] (allosteric modulator, negative; pKi 8.3; rat; PMID 22266036)

Ligand: compound 12e [PMID: 22266036]